MNXR169142: type II protein arginine methyltransferase

Reaction: L-arginyl-[protein] (MNXM1090164) + 2 S-adenosyl-L-methionine (MNXM1363767) = N(omega),N(omega)'-dimethyl-L-arginyl-[protein] (MNXM1090409) + 2 S-adenosyl-L-homocysteine (MNXM1102167)
Not balanced or not checked.
Compounds:
- L-arginyl-[protein] (MNXM1090164; rheaG:10532)
- S-adenosyl-L-methionine (MNXM1363767; chebi:59789), C15H23N6O5S, charge 1, SMILES C[S+](CC[C@H]([NH3+])C(=O)[O-])C[C@H]1O[C@@H](N2C=NC3=C2N=CN=C3N)[C@H](O)[C@@H]1O
- N(omega),N(omega)'-dimethyl-L-arginyl-[protein] (MNXM1090409; rheaG:11992)
- S-adenosyl-L-homocysteine (MNXM1102167; chebi:57856), C14H20N6O5S, charge 0, SMILES NC1=NC=NC2=C1N=CN2[C@@H]1O[C@H](CSCC[C@H]([NH3+])C(=O)[O-])[C@@H](O)[C@H]1O
EC numbers: 2.1.1.320 (type II protein arginine methyltransferase)

The same reaction in each source database:
- Rhea 48108: L-arginyl-[protein] + 2 S-adenosyl-L-methionine = N(omega),N(omega)'-dimethyl-L-arginyl-[protein] + 2 S-adenosyl-L-homocysteine + 2 H(+)
